Pathway: nitrate reduction (assimilation)
Organism: Shewanella amazonensis (strain ATCC BAA-1098 / SB2B)

Class: Nitrogen metabolism

Member: Cytochrome c-552, gene nrfA (Sama_0648), UniProt A1S3A0, EC 1.7.2.2
  6 Fe(III)-[cytochrome c] + NH4(+) + 2 H2O = 6 Fe(II)-[cytochrome c] + nitrite + 8 H(+) [RHEA:13089]
  Cofactors: Ca(2+), heme c
  Location: Periplasm
  Evidence for the pathway: by sequence model
